Organism: Homo sapiens
Specific function: Controls V(D)J recombination during T-cell development by repressing T-cell receptor (TCR) beta enhancer function. Binds to scaffold/matrix attachment region beta (S/MARbeta), an ATC-rich DNA sequence located upstream of the TCR beta enhancer. Represses cyclin D1 transcription by recruiting HDAC1 to its promoter, thereby diminishing H3K9ac, H3S10ph and H4K8ac levels. Promotes TP53 activation, which causes cell cycle arrest (By similarity).
Domains: BEN (PF10523)

## Associated metabolites
Cyclin D1

## Gene Ontology
Biological process: chromatin organization; negative regulation of protein catabolic process; regulation of signal transduction by p53 class mediator; multicellular organismal development; positive regulation of transcription, DNA-dependent; protein localization to nucleus; cell cycle
Cellular component: nucleoplasm; nuclear body
Molecular function: DNA binding; identical protein binding

## References
PMID 14702039, PMID 15489334, PMID 15616553, PMID 20068231, PMID 23186163, PMID 24275569, PMID 28112733, PMID 10940556, PMID 16166625

Protein: Protein BANP (gene BANP, UniProt Q8N9N5, HMDBP12789); also called BEN domain-containing protein 1, Btg3-associated nuclear protein, Scaffold/matrix-associated region-1-binding protein